Relations of Homo sapiens PPAT in Recon X, through Pathway Commons
The pairs below are inferred automatically from reactions and complexes. Any citations are for those, not for the pair itself.

PPAT catalyses a step that follows the step catalysed by GLUL [PMID 762062, 4348202, 4726295, 8106516, 8380692, 8551033 and 5 more]; HACD1 [PMID 8106516, 8380692, 8602861, 8661012, 9108165, 10395894 and 2 more]; HACD2 [PMID 8106516, 8380692, 8602861, 8661012, 9108165, 10395894 and 2 more]; LGSN [PMID 8106516, 8380692, 9108165]; PRPS1 [PMID 762062, 4328836, 4348202, 4726295, 8106516, 8253776 and 3 more]; PRPS2 [PMID 762062, 4328836, 4348202, 4726295, 8106516, 8253776 and 3 more]; SLC1A5 [PMID 762062, 4348202, 4726295, 8106516, 8380692, 8702519 and 4 more]; SLC25A19 [PMID 8106516, 8380692, 9108165, 9829974, 11311135, 11742806 and 2 more]; SLC38A1 [PMID 8106516, 8380692, 9108165, 10747860, 10891391, 10930503 and 3 more]; SLC38A2 [PMID 762062, 4348202, 4726295, 8106516, 8380692, 9108165 and 9 more]; SLC38A3 [PMID 8106516, 8380692, 9108165, 10823827, 12845534]; SLC38A4 [PMID 8106516, 8380692, 9108165, 10747860, 10891391, 10930503 and 3 more]; SLC38A5 [PMID 8106516, 8380692, 9108165, 10823827, 12845534]; SLC3A2 [PMID 8106516, 8380692, 9108165, 10734121, 10863037, 11546643 and 2 more]; SLC6A14 [PMID 8106516, 8380692, 9108165, 10747860, 10891391, 10930503 and 4 more]; SLC7A10 [PMID 8106516, 8380692, 9108165, 10734121, 10863037, 14770310]; SLC7A5 [PMID 8106516, 8380692, 9108165, 14770309, 14770310]; SLC7A6 [PMID 8106516, 8380692, 9108165, 11546643, 14770309, 14770310 and 1 more]; SLC7A7 [PMID 8106516, 8380692, 9108165, 11546643, 18195088].
PPAT catalyses a step that precedes the step catalysed by BCAT1 [PMID 6933702, 8106516, 8380692, 9108165, 9165094]; FPGS [PMID 762062, 1409616, 4348202, 4726295, 8106516, 8380692 and 4 more]; GAD1 [PMID 762062, 1924293, 4348202, 4726295, 8088791, 8106516 and 7 more]; GAD2 [PMID 762062, 1924293, 4348202, 4726295, 8088791, 8106516 and 7 more]; GCLC [PMID 762062, 4348202, 4726295, 7826375, 8106516, 8380692 and 7 more]; GCLM [PMID 762062, 4348202, 4726295, 7826375, 8106516, 8380692 and 7 more]; GLUL [PMID 762062, 4348202, 4726295, 8106516, 8380692, 8551033 and 6 more]; GOT1 [PMID 2225456, 3346220, 6930651, 7113743, 7460273, 8106516 and 4 more]; GPT [PMID 762062, 1931970, 4348202, 4726295, 8106516, 8380692 and 4 more]; GPT2 [PMID 8106516, 8380692, 9108165, 11863375]; HIBCH [PMID 1968061, 8106516, 8380692, 9108165]; KYAT1 [PMID 8106516, 8380692, 8908429, 9108165, 10559215, 10756023]; LGSN [PMID 8106516, 8380692, 9108165]; NME1 [PMID 1968061, 3511062, 8106516, 8380692, 9108165]; NME1-NME2 [PMID 1968061, 3511062, 8106516, 8380692, 9108165]; NME2 [PMID 1968061, 3511062, 8106516, 8380692, 9108165]; NME3 [PMID 1968061, 3511062, 8106516, 8380692, 9108165]; NME4 [PMID 1968061, 3511062, 8106516, 8380692, 9108165]; NME5 [PMID 1968061, 3511062, 8106516, 8380692, 9108165]; NME6 [PMID 1968061, 3511062, 8106516, 8380692, 9108165]; NME7 [PMID 1968061, 3511062, 8106516, 8380692, 9108165]; PKLR [PMID 1968061, 3511062, 8106516, 8380692, 9108165]; PKM [PMID 1968061, 3511062, 8106516, 8380692, 9108165]; PSAT1 [PMID 762062, 4348202, 4726295, 8106516, 8380692, 9108165 and 2 more]; SLC17A6 [PMID 762062, 4348202, 4726295, 8106516, 8380692, 8632143 and 7 more].
PPAT catalyses a step that precedes the step catalysed by SLC17A7 [PMID 762062, 4348202, 4726295, 8106516, 8380692, 8632143 and 9 more]; SLC17A8 [PMID 762062, 4348202, 4726295, 8106516, 8380692, 8632143 and 8 more]; SLC25A12 [PMID 762062, 4348202, 4726295, 8106516, 8380692, 9108165 and 10 more]; SLC25A13 [PMID 762062, 4348202, 4726295, 8106516, 8380692, 9108165 and 10 more]; SLC25A18 [PMID 762062, 4348202, 4726295, 8106516, 8380692, 9108165 and 5 more]; SLC25A22 [PMID 762062, 4348202, 4726295, 8106516, 8380692, 9108165 and 5 more]; SLC3A2 [PMID 762062, 4348202, 4726295, 7358676, 8106516, 8380692 and 5 more]; SLC7A11 [PMID 762062, 4348202, 4726295, 7358676, 8106516, 8380692 and 5 more].
PPAT controls consumption of 5-O-phosphonato-alpha-D-ribofuranosyl diphosphate(5-) [PMID 762062, 4348202, 4726295, 8106516, 8380692, 9108165 and 1 more]; L-glutamine [PMID 8106516, 8380692, 9108165].
PPAT controls production of 5-phospho-beta-D-ribosylaminium(1-) [PMID 762062, 4348202, 4726295, 8106516, 8380692, 9108165 and 1 more]; L-glutamate(1-) [PMID 762062, 4348202, 4726295, 8106516, 8380692, 9108165 and 1 more].